# TCF/LEF transcription factor family
Organism: Homo sapiens
Source: HGNC, mainclass

Members (4):
LEF1, TCF7, TCF7L1, TCF7L2